Ortholog: neurotrophic tyrosine kinase receptor type 2
KEGG ortholog K04360
Symbol: NTRK2, TRKB
EC: 2.7.10.1

## Pathways
- MAPK signaling pathway (map04010)
- Ras signaling pathway (map04014)
- Calcium signaling pathway (map04020)
- PI3K-Akt signaling pathway (map04151)
- Neurotrophin signaling pathway (map04722)
- Alcoholism (map05034)

## Diseases
- Neuroblastoma (H00043)
- Early infantile epileptic encephalopathy (H00606)
- Obesity, hyperphagia, and developmental delay (H03022)

## Functional classification
- KEGG Orthology (KO) > Brite Hierarchies > Protein families: metabolism > Protein kinases
- Enzymes > 2. Transferases > 2.7  Transferring phosphorus-containing groups > 2.7.10  Protein-tyrosine kinases > 2.7.10.1  receptor protein-tyrosine kinase
- Protein kinases > Receptor tyrosine kinases (RTK) > TRK family [OT]

## Genes in model organisms
- Homo sapiens (human): NTRK2
- Mus musculus (house mouse): Ntrk2
- Rattus norvegicus (rat): Ntrk2
- Danio rerio (zebrafish): ntrk2b, ntrk2a

## References
- Dechant G et al. Expression and binding characteristics of the BDNF receptor chick trkB. Development 119:545-58 (1993) PMID:8287802
- Chen Z et al. Genetic association of neurotrophic tyrosine kinase receptor type 2 (NTRK2) With Alzheimer's disease. Am J Med Genet B Neuropsychiatr Genet 147:363-9 (2008) doi:10.1002/ajmg.b.30607
